Pathway: S-adenosylmethioninamine biosynthesis
Organism: Clostridium botulinum (strain Alaska E43 / Type E3)

Class: Amine and polyamine biosynthesis

Sub-pathway: S-adenosylmethioninamine from S-adenosyl-L-methionine
Step 1 of 1: S-adenosylmethionine decarboxylase proenzyme, gene speD (CLH_0945), UniProt B2V2S2, EC 4.1.1.50
  S-adenosyl-L-methionine + H(+) = S-adenosyl 3-(methylsulfanyl)propylamine + CO2 [RHEA:15981]
  Cofactors: pyruvate
  Evidence for the pathway: by sequence model
